# MC2R
Type: protein
Organism: Homo sapiens
Identifier: Q01718
Protein name: Adrenocorticotropic hormone receptor

Targets:
- MC2R up-regulates the quantity of cortisol (small molecule) (indirect). PMID 20371771
- MC2R up-regulates the activity of GNAS by binding. PMID 20371771